Organism: Homo sapiens

Receptors in cell-cell communication lists:
GPR31 (12-(S)-hydroxy-5,8,10,14-eicosatetraenoic acid receptor): listed by MEBOCOST, MetaLinksDB; metabolite receptor; metabolite binding; score 907; PMID 32918516
LTB4R2 (Leukotriene B4 receptor 2): listed by MEBOCOST, MetaLinksDB; metabolite receptor; metabolite activation

Ligand: 12-HETE